L-arginine biosynthesis in Chromobacterium violaceum (strain ATCC 12472 / DSM 30191 / JCM 1249 / CCUG 213 / NBRC 12614 / NCIMB 9131 / NCTC 9757 / MK)

Class: Amino-acid biosynthesis

Sub-pathway: L-arginine from L-ornithine and carbamoyl phosphate
Step 1 of 3: Ornithine carbamoyltransferase, gene argF (CV_1993), UniProt Q7NWJ6, EC 2.1.3.3
  carbamoyl phosphate + L-ornithine = L-citrulline + phosphate + H(+) [RHEA:19513]
  Location: Cytoplasm
  Evidence for the pathway: by sequence model
Step 2 of 3: Argininosuccinate synthase, gene argG (CV_1994), UniProt Q7NWJ5, EC 6.3.4.5
  L-citrulline + L-aspartate + ATP = 2-(N(omega)-L-arginino)succinate + AMP + diphosphate + H(+) [RHEA:10932]
  Location: Cytoplasm
  Evidence for the pathway: by sequence model
Step 3 of 3: Argininosuccinate lyase, gene argH (CV_0115), UniProt Q7P1U7, EC 4.3.2.1
  2-(N(omega)-L-arginino)succinate = fumarate + L-arginine [RHEA:24020]
  Location: Cytoplasm
  Evidence for the pathway: by sequence model

Sub-pathway: L-ornithine and N-acetyl-L-glutamate from L-glutamate and N(2)-acetyl-L-ornithine (cyclic)
Step 1 of 1: Arginine biosynthesis bifunctional protein ArgJ, gene argJ (CV_0478), UniProt Q7P0T8, EC 2.3.1.35, 2.3.1.1
  N(2)-acetyl-L-ornithine + L-glutamate = N-acetyl-L-glutamate + L-ornithine [RHEA:15349]
  L-glutamate + acetyl-CoA = N-acetyl-L-glutamate + CoA + H(+) [RHEA:24292]
  Location: Cytoplasm
  Function: Catalyzes two activities which are involved in the cyclic version of arginine biosynthesis: the synthesis of N-acetylglutamate from glutamate and acetyl-CoA as the acetyl donor, and of ornithine by transacetylation between N(2)-acetylornithine and glutamate.
  Evidence for the pathway: by sequence model

Sub-pathway: N(2)-acetyl-L-ornithine from L-glutamate
Step 1 of 4: Arginine biosynthesis bifunctional protein ArgJ, gene argJ (CV_0478), UniProt Q7P0T8, EC 2.3.1.35, 2.3.1.1
  N(2)-acetyl-L-ornithine + L-glutamate = N-acetyl-L-glutamate + L-ornithine [RHEA:15349]
  L-glutamate + acetyl-CoA = N-acetyl-L-glutamate + CoA + H(+) [RHEA:24292]
  Location: Cytoplasm
  Evidence for the pathway: by sequence model
Step 2 of 4: Acetylglutamate kinase, gene argB (CV_3921), UniProt Q7NR63, EC 2.7.2.8
  N-acetyl-L-glutamate + ATP = N-acetyl-L-glutamyl 5-phosphate + ADP [RHEA:14629]
  Location: Cytoplasm
  Evidence for the pathway: by sequence model
Step 3 of 4: N-acetyl-gamma-glutamyl-phosphate reductase, gene argC (CV_3695), UniProt Q7NRT5, EC 1.2.1.38
  N-acetyl-L-glutamate 5-semialdehyde + phosphate + NADP(+) = N-acetyl-L-glutamyl 5-phosphate + NADPH + H(+) [RHEA:21588]
  Location: Cytoplasm
  Evidence for the pathway: by sequence model
